MNXR122992: reaction in the MetaNetX namespace

Reaction: a thiocarboxylated-[ThiS sulfur-carrier protein] (MNXM1134874) + a [ThiI sulfur-carrier protein]-L-cysteine (MNXM12970) + 2 an oxidized ferredoxin [iron-sulfur] cluster (MNXM178) + AMP (MNXM728294) = a [ThiI sulfur-carrier protein]-S-sulfanyl-L-cysteine (MNXM147437) + 2 a reduced ferredoxin [iron-sulfur] cluster (MNXM169) + a carboxy-adenylated-[ThiS sulfur-carrier protein] (MNXM8251)
Not balanced or not checked.
Compounds:
- a thiocarboxylated-[ThiS sulfur-carrier protein] (MNXM1134874; metacycM:ThiS-CoASH-proteins), C4H6N2O2S*, charge -1, SMILES [*]NCC(=O)NCC(=O)[S-]
- a [ThiI sulfur-carrier protein]-L-cysteine (MNXM12970; metacycM:Sulfur-Carrier-Proteins-ThiI), C3H5NOS*2, charge 0, SMILES [*]N[C@@H](CS)C([*])=O
- an oxidized ferredoxin [iron-sulfur] cluster (MNXM178; metacycM:Oxidized-ferredoxins), Fe2S2*8, charge 2, SMILES [*][*][Fe+3]1([*][*])[S-2][Fe+3]([*][*])([*][*])[S-2]1
- AMP (MNXM728294; chebi:456215), C10H12N5O7P, charge -2, SMILES NC1=NC=NC2=C1N=CN2[C@@H]1O[C@H](COP(=O)([O-])[O-])[C@@H](O)[C@H]1O
- a [ThiI sulfur-carrier protein]-S-sulfanyl-L-cysteine (MNXM147437; metacycM:Sulfurylated-ThiI), C3H5NOS2*2, charge 0, SMILES [*]N[C@@H](CSS)C([*])=O
- a reduced ferredoxin [iron-sulfur] cluster (MNXM169; metacycM:Reduced-ferredoxins), Fe2S2*8, charge 1, SMILES [*][*][Fe+2]1([*][*])[S-2][Fe+3]([*][*])([*][*])[S-2]1
- a carboxy-adenylated-[ThiS sulfur-carrier protein] (MNXM8251; metacycM:Adenylated-ThiS-Proteins), C14H18N7O9P*, charge -1, SMILES [*]NCC(=O)NCC(=O)OP(=O)([O-])OC[C@H]1O[C@@H](N2C=NC3=C2N=CN=C3N)[C@H](O)[C@@H]1O
EC numbers: 2.8.1

The same reaction in each source database:
- MetaCyc RXN-9788: a [ThiI sulfur-carrier protein]-S-sulfanyl-L-cysteine + a carboxy-adenylated-[ThiS sulfur-carrier protein] + 2 a reduced ferredoxin [iron-sulfur] cluster => a thiocarboxylated-[ThiS sulfur-carrier protein] + a [ThiI sulfur-carrier protein]-L-cysteine + AMP + 2 an oxidized ferredoxin [iron-sulfur] cluster
